References for The Avian Leukosis Virus gp95 Fusion Protein (ALV-gp95) Family (TC 1.G.12)
============================================================

Apellániz, B., N. Huarte, E. Largo, and J.L. Nieva. (2014). The three lives of viral fusion peptides. Chem Phys Lipids 181: 40-55.
He, J., L.I. Melnik, A. Komin, G. Wiedman, T. Fuselier, C.F. Morris, C.G. Starr, P.C. Searson, W.R. Gallaher, K. Hristova, R.F. Garry, and W.C. Wimley. (2017). Ebola Virus Delta Peptide is a Viroporin. J. Virol. [Epub: Ahead of Print]
Jha, N.K., O. Latinovic, E. Martin, G. Novitskiy, M. Marin, K. Miyauchi, J. Naughton, J.A. Young, and G.B. Melikyan. (2011). Imaging single retrovirus entry through alternative receptor isoforms and intermediates of virus-endosome fusion. PLoS Pathog 7: e1001260.
Lee, J., A.J.B. Kreutzberger, L. Odongo, E.A. Nelson, D.A. Nyenhuis, V. Kiessling, B. Liang, D.S. Cafiso, J.M. White, and L.K. Tamm. (2021). Ebola virus glycoprotein interacts with cholesterol to enhance membrane fusion and cell entry. Nat Struct Mol Biol 28: 181-189.
Zhao, J., B. Zhang, O. Vogel, B.W. Walker, L.W. Ma, N.D. Wagner, C.F. Basler, D.W. Leung, M.L. Gross, and G.K. Amarasinghe. (2025). The Biophysical Basis for Karyopherin-Dependent Ebola Virus VP24 Nuclear Transport. Viruses 17:.